Subunit: CDK11A
Organism: Homo sapiens

Complexes listed under this subunit:
Cyclin L2-CDK11A(p58) complex: CCNL2, CDK11A [ComplexPortal; PMID 14755292]
Cyclin L1-CDK11A(p110) complex: CCNL1, CDK11A [ComplexPortal; PMID 14755292]